Regulon: CPS_0449 regulon
Organism: Pseudoalteromonas tunicata D2
Source: RegPrecise 3
Regulator type: Transcription factor
Size: 3 genes in 1 operons
Method: comparative genomics reconstruction; positions are relative to the first gene's start codon
Biological process: Multidrug resistance; Multidrug efflux
Regulator family: GntR/Others
Regulator locus tag: PTD2_20187
Regulog: CPS_0449 - Alteromonadales

Regulated operons:
- CPS_0449-XAC1547-XAC1546. Site: TGGTGTGCTGGTGATGTATAACACAT at -61 (score 4.8). Genes: CPS_0449 (PTD2_20187): Transcriptional regulator, GntR family; XAC1547 (PTD2_20182): ABC transporter ATP-binding protein; XAC1546 (PTD2_20177): ABC transporter, permease protein.
